N-acetylneuraminate metabolism in Homo sapiens (Human)

Class: Amino-sugar metabolism

Member: N-acylneuraminate cytidylyltransferase, gene CMAS, UniProt Q8NFW8, EC 2.7.7.43
  an N-acylneuraminate + CTP => a CMP-N-acyl-beta-neuraminate + diphosphate [RHEA:11344] PMID:11602804
  N-acetylneuraminate + CTP => CMP-N-acetyl-beta-neuraminate + diphosphate [RHEA:80843] PMID:11602804
  Location: Nucleus
  Function: Catalyzes the activation of sialic acids by converting N-acetylneuraminic acid (Neu5Ac) and related sialic acids into their corresponding CMP-sialic acid forms, providing activated donors for sialyltransferases in the biosynthesis of sialylated glycoconjugates (PubMed:11602804). Substrate specificity and efficiency toward N-acetylneuraminic acid (Neu5Ac), N-glycoloyl-beta-neuraminic acid (Neu5Gc) and deaminoneuraminic acid (KDN) are species-dependent (PubMed:11602804).
  Evidence for the pathway: experimental (PMID:11602804)
